A KEGG ortholog group

## Pathways
  Cytokine-cytokine receptor interaction (map04060)
  PI3K-Akt signaling pathway (map04151)
  Apoptosis (map04210)
  JAK-STAT signaling pathway (map04630)
  Hematopoietic cell lineage (map04640)
  Fc epsilon RI signaling pathway (map04664)
  Pathways in cancer (map05200)
  Transcriptional misregulation in cancer (map05202)
  Acute myeloid leukemia (map05221)
  Asthma (map05310)

## Functional classification
  KEGG Orthology (KO) > Brite Hierarchies > Protein families: signaling and cellular processes > Cytokines and neuropeptides
  KEGG Orthology (KO) > Brite Hierarchies > Protein families: signaling and cellular processes > Glycosaminoglycan binding proteins
  Cytokines and neuropeptides > Cytokines > Interleukins
  Glycosaminoglycan binding proteins > Heparan sulfate / Heparin > Cytokines

Name of this ortholog: interleukin 3
KEGG ortholog K04736
Symbol: IL3

## Genes in model organisms
  Homo sapiens (human): IL3
  Mus musculus (house mouse): Il3
  Rattus norvegicus (rat): Il3

## Cross-references
  GO: 0005135

## References
  Barreda DR et al. Regulation of myeloid development and function by colony stimulating factors. Dev Comp Immunol 28:509-54 (2004) doi:10.1016/j.dci.2003.09.010
  He WY et al. Interleukin-3 promotes hemangioblast development in mouse aorta-gonad-mesonephros region. Haematologica 95:875-83 (2010) doi:10.3324/haematol.2009.014241
